Organism: Homo sapiens
Source: HGNC, mainclass

Members (8):
- HAUS1, HAUS2, HAUS3, HAUS4, HAUS5, HAUS6, HAUS7, HAUS8

Category: HAUS augmin like complex